MNXR189466: soluble quinoprotein glucose dehydrogenase

Reaction: AH2 (MNXM1105763) + D-glucono-1,5-lactone (MNXM1369177) = D-glucose (MNXM1364061) + A (MNXM35)
Not balanced or not checked.
Compounds:
- AH2 (MNXM1105763; chebi:17499), H4*, charge 0, SMILES [H][*]([H])([H])[H]
- D-glucono-1,5-lactone (MNXM1369177; chebi:16217), C6H10O6, charge 0, SMILES O=C1O[C@H](CO)[C@@H](O)[C@H](O)[C@H]1O
- D-glucose (MNXM1364061; chebi:4167), C6H12O6, charge 0, SMILES OC[C@H]1OC(O)[C@H](O)[C@@H](O)[C@@H]1O
- A (MNXM35; chebi:13193), H4*, charge 0, SMILES [H][*]([H])([H])[H]
EC numbers: 1.1.99.35 (soluble quinoprotein glucose dehydrogenase)

The same reaction in each source database:
- Rhea 24540: D-glucose + A = D-glucono-1,5-lactone + AH2
